ILK
Organism: Homo sapiens
Modification: phosphorylation
Protein name: Scaffold protein ILK

Substrates and sites (the sources may list a subunit or partner of the modifying enzyme):
- AKT1: Ser473 [BEL-Large-Corpus, HPRD, KEA, NCI-PID, PhosphoSite, REACH, RLIMS-P, SIGNOR, phosphoELM; PMID 9736715, 10226025, 11278835, 11313365, 11445557, 12149249, 12176337, 14500673, 15899889, 15212693, 18772455, 19460343, 29152644]
- AKT2: Ser474 [KEA, REACH, SIGNOR, Sparser; PMID 11507039, 19460343]
- AKT3: Ser472 [KEA; PMID 9512493]
- CFL1: Ser3 [SIGNOR; PMID 18252715]
- GSK3B: Ser9 [BEL-Large-Corpus, NCI-PID, REACH, RLIMS-P, SIGNOR, Sparser; PMID 12629168, 12960424, 14990992, 15207235, 16799642, 17107957, 17182785, 17485554, 17490631, 20163538, 20827300, 21035499, 26547035, 27683053, 33916175, 9736715]
- ILK: Ser343 [HPRD, KEA, PhosphoSite, SIGNOR, phosphoELM; PMID 11313365]
- MYL12B: Thr19 [HPRD, PhosphoSite, SIGNOR; PMID 11278951]; Ser20 [HPRD, PhosphoSite, SIGNOR; PMID 11278951]
- NACA: Ser43 [KEA, SIGNOR, phosphoELM; PMID 15299025]; Ser753 [PhosphoSite, phosphoELM]; Ser1906 [PhosphoSite, SIGNOR; PMID 15299025]
- PPP1R12A: Thr500 [SIGNOR; PMID 12030846]; Thr696 [HPRD, KEA, PhosphoSite, REACH, RLIMS-P, SIGNOR, Sparser, phosphoELM; PMID 10601309, 11931630, 12220642, 12600888, 18077418, 18212344, 18669648, 18767875, 11384979, 12563012, 12919947, 15826939, 12030846, 24356468, 25168281]; Thr710 [SIGNOR; PMID 12030846]
- PPP1R14A: Thr38 [BEL-Large-Corpus, HPRD, KEA, NCI-PID, PhosphoNetworks, PhosphoSite, SIGNOR, phosphoELM; PMID 11287002, 12030846, 12563012, 12604330, 15003508, 15184667, 15665049, 12144526, 15212693, 16472257]
- PPP1R14B: Thr57 [HPRD, KEA, NCI-PID, PhosphoNetworks, PhosphoSite, SIGNOR, phosphoELM; PMID 12030846, 16397254, 12144526]
- PPP1R14C: Thr73 [HPRD, KEA, PhosphoNetworks, PhosphoSite, SIGNOR, phosphoELM; PMID 11812771, 12804574]